Relations of Homo sapiens IGK in Comparative Toxicogenomics Database, through Pathway Commons
Gene-to-gene relations here were derived automatically, often by joining two papers through a shared chemical. They need not mean that one gene acts on the other.

IGK has its state changed by ABCG2 [PMID 23896426, 37660740]; CA1 [PMID 23720494, 23896426]; EGF [PMID 1502195, 23896426]; ESR1 [PMID 23896426, 31689473]; GCLC [PMID 23896426]; HSPA1B [PMID 16513158, 23896426]; IFNA1 [PMID 16005709, 23896426]; IFNA13 [PMID 16005709, 23896426]; IFNG [PMID 19306086, 23896426]; IL1A [PMID 1502195, 9278552, 23896426]; IL1B [PMID 1502195, 23896426]; IL6 [PMID 16513158, 20471814, 21333594, 23896426]; LEP [PMID 10965932, 23896426]; MCOLN1 [PMID 20864526, 23896426]; MIR182 [PMID 22045813, 23896426]; MIR183 [PMID 22045813, 23896426]; MIR96 [PMID 22045813, 23896426]; MT1A [PMID 22995156, 23896426]; MT2A [PMID 20303360, 21328412, 23896426]; NBDY [PMID 23720494, 23896426]; NGB [PMID 19154338, 23896426]; PPCDC [PMID 23720494, 23896426]; PSEN1 [PMID 21239495, 23896426]; SLC11A2 [PMID 12388109, 19306086, 22562489, 23896426, 28904291]; SLC30A1 [PMID 18615482, 23896426].
IGK has its state changed by SLC30A2 [PMID 17065149, 17126599, 17349999, 19494234, 19496757, 23896426]; SLC30A3 [PMID 17349999, 23896426]; SLC30A5 [PMID 17234632, 23896426]; SLC30A8 [PMID 16984975, 23896426]; SLC39A1 [PMID 11301334, 12888280, 14525987, 15322118, 17126599, 23896426 and 1 more]; SLC39A14 [PMID 23896426, 28904291]; SLC39A4 [PMID 12801924, 14709598, 15322118, 17126599, 17202136, 23896426]; SLC39A6 [PMID 12839489, 17126599, 18272141, 23896426]; SLC39A8 [PMID 18390834, 22345571, 23896426, 26102734, 34822840]; SLC47A1 [PMID 23896426, 27871888]; SLC47A2 [PMID 23896426, 27871888]; TNF [PMID 7532385, 16513158, 19306086, 22345571, 23896426]; TRPM7 [PMID 23896426, 30770447, 32080757]; TRPV5 [PMID 23896426, 23968883]; TRPV6 [PMID 21146870, 23896426, 23968883].
IGK is affected by Zinc deficiency; aflatoxin B1 [PMID 27153756]; cadmium atom; nickel atom [PMID 23195993].